# HexR regulon

Organism: Colwellia psychrerythraea 34H
Source: RegPrecise 3
Regulator type: Transcription factor
Regulation mode: repressor (activator)
Size: 8 genes in 4 operons
Method: comparative genomics reconstruction; positions are relative to the first gene's start codon

Regulated operons:
Operon fba
  Site: TTGTAGTAAACTTACAA at -225 (score 4.9)
  fba (CPS_3876): Fructose-bisphosphate aldolase class II (EC 4.1.2.13)
Operon hexR-pykA
  Site: ATGAAATAAAATTTCAT at -139 (score 5)
  hexR (CPS_2280): Central carbohydrate metabolism transcription regulator HexR, RpiR family
  pykA (CPS_2279): Pyruvate kinase (EC 2.7.1.40)
Operon gapA
  Site: GTGTAATTTTACTACAT at -38 (score 5)
  gapA (CPS_2340): NAD-dependent glyceraldehyde-3-phosphate dehydrogenase (EC 1.2.1.12)
Operon zwf-pgl-edd-eda
  Sites: ATGTAGTAAAATTACAA at -166 (score 5.5); ATGTAGTTTAGTTACAA at -105 (score 4.9)
  zwf (CPS_2281): Glucose-6-phosphate 1-dehydrogenase (EC 1.1.1.49)
  pgl (CPS_2282): 6-phosphogluconolactonase (EC 3.1.1.31), eukaryotic type
  edd (CPS_2283): Phosphogluconate dehydratase (EC 4.2.1.12)
  eda (CPS_2284): 2-dehydro-3-deoxyphosphogluconate aldolase (EC 4.1.2.14)

Biological process: Central carbohydrate metabolism
Effector: 2-keto-3-deoxy-6-phosphogluconate
Regulator family: RpiR
Regulator locus tag: CPS_2280
Regulog: HexR - Alteromonadales
